A lipid-related gene of Mus musculus (LIPID MAPS Proteome Database).

EC Number: 1.2.1.31
Catalytic Activity: An aldehyde + NAD(+) + H(2)O = a carboxylate + NADH.
Catalytic Activity: Betaine aldehyde + NAD(+) + H(2)O = betaine + NADH.
Catalytic Activity: (S)-2-amino-6-oxohexanoate + NAD(P)(+) + H(2)O = L-2-aminoadipate + NAD(P)H.
Function: Multifunctional enzyme mediating important protective effects. Metabolizes betaine aldehyde to betaine, an important cellular osmolyte and methyl donor. Protects cells from oxidative stress by metabolizing a number of lipid peroxidation-derived aldehydes. Involved in lysine catabolism (By similarity). {ECO:0000250}.
Pathway: Amine and polyamine biosynthesis; betaine biosynthesis via choline pathway; betaine from betaine aldehyde: step 1/1.
Similarity: Belongs to the aldehyde dehydrogenase family. {ECO:0000305}.
Subcellular Location: Mitochondrion {ECO:0000269 PubMed:20207735}. Nucleus {ECO:0000269 PubMed:20207735}. Cytoplasm, cytosol {ECO:0000269 PubMed:20207735}.
Subunit: Homotetramer. {ECO:0000250 UniProtKB:P83402}.
Tissue Specificity: Present in liver, kidney, brain and pancreas, and at lower levels in jejunum, duodenum, stomach and testes (at protein level). {ECO:0000269 PubMed:20207735}.
KEGG pathways: Biosynthesis of amino acids; Glycine, serine and threonine metabolism; Glycolysis / Gluconeogenesis
GO function: betaine-aldehyde dehydrogenase activity (IEA); L-aminoadipate-semialdehyde dehydrogenase activity (IEA)
GO process: glycine betaine biosynthetic process from choline (IEA)
GO component: extracellular vesicular exosome (IEA); mitochondrion (IDA); nucleus (IEA)
Domains: Aldehyde dehydrogenase N-terminal domain; Aldehyde dehydrogenase domain; Aldehyde dehydrogenase, C-terminal; Aldehyde dehydrogenase, glutamic acid active site; Aldehyde/histidinol dehydrogenase

Name of this entry: Aldh7a1, aldehyde dehydrogenase family 7, member A1 (Mus musculus).